Transport, Outer Membrane in an organism that the file does not name
Subsystem of OptFlux repository model iCyj826, a genome-scale metabolic model of an organism that the file does not name. It holds 1 reaction.
The model file names no subsystems; reactions are grouped by the subsystem or pathway that their identifiers have in BiGG, VMH, KEGG or MetaCyc, so a group may be only a fragment of its pathway.

1. Nitrogen transport via diffusion (extracellular to periplasm) (N2tex)
   N2 [extracellular] ⇌ N2 [periplasm]